Operon: yniA
Species: Escherichia coli K-12 MG1655
Database: RegulonDB 14.5
Location: 1807796-1808656, forward strand
Promoter sequences: the transcription start is the capital letter

Genes in order:
1. yniA (b1725): putative kinase YniA

Transcription units:
- yniA; activated by ppGpp. Weak evidence.
